Relations of Homo sapiens VEGFA in Comparative Toxicogenomics Database, through Pathway Commons (part 1 of 2)
Gene-to-gene relations here were derived automatically, often by joining two papers through a shared chemical. They need not mean that one gene acts on the other.

VEGFA catalyses a step that precedes the step catalysed by ABCC4 [PMID 16156793, 18575783, 21681689, 22155354, 27659809]; APP [PMID 21681689, 28721267]; CGA [PMID 21251947, 21681689, 25016925]; CYP4A11 [PMID 21681689, 23747687]; EGFR [PMID 16213893, 21681689]; F2 [PMID 21681689, 26385185]; GPX1 [PMID 8428933, 15184668, 31162603]; GPX2 [PMID 8428933, 31162603]; GSTP1 [PMID 15231573, 31162603]; GSTZ1 [PMID 1846734, 31162603]; IL1B [PMID 11882577, 12681956, 12855698, 15180920, 17605605, 21681689 and 3 more]; IL4 [PMID 19767084, 21681689, 23688403]; MPO [PMID 31162603, 34085520]; PLA2G4A [PMID 20850495, 21681689]; PTGS2 [PMID 18187276, 20850495, 21681689, 21913898]; SOD1 [PMID 19243126, 31162603]; SOD2 [PMID 22429591, 31162603]; TNF [PMID 16784723, 17192516, 18549505, 21334316, 21681689, 32613688].
VEGFA changes the state of AKT1 [PMID 1374684, 1381348, 2466336, 2833705, 7543144, 7624799 and 117 more]; ALB [PMID 23246481, 31162603]; ALG2 [PMID 14551041, 18997320, 30524369]; ALOX5 [PMID 7577949, 14551041, 30524369]; ALPP [PMID 14551041, 16815919, 30524369]; AMY1A [PMID 31162603, 32714076]; ANXA5 [PMID 11578147, 14551041, 16076491, 30524369]; AOC1 [PMID 12072962, 14551041, 30524369]; APP [PMID 22906069, 25211009, 31162603]; AS3MT [PMID 27721063, 31162603]; ATF1 [PMID 12164941, 21681689]; ATF3 [PMID 21681689, 30409902]; ATM [PMID 30296409, 31162603]; ATP5PF [PMID 12855698, 15949477]; ATP7A [PMID 21242307, 31162603]; ATP7B [PMID 21242307, 31162603]; BAX [PMID 21681689]; BCL2 [PMID 12855698, 17136320]; BECN1 [PMID 20525898, 31162603]; BID [PMID 12855698, 14551041, 15799720, 16157298, 16647178, 19284563 and 5 more]; BRD4 [PMID 24759736, 31162603]; CACNA1C; CALM1 [PMID 14551041, 15381065, 15628869, 30524369]; CAPN1 [PMID 14551041, 30524369, 31398423]; CASP1 [PMID 18403674, 18604214, 23263486].
VEGFA changes the state of CASP3 [PMID 9989825, 10936186, 12672908, 12855698, 14505808, 14753751 and 41 more]; CASP7 [PMID 31162603, 34077701]; CASP9 [PMID 12626342, 15876423, 20878536, 21681689, 25005833, 25094029 and 5 more]; CASR [PMID 14551041, 30524369]; CAV1 [PMID 21705337, 25512378, 31162603]; CAVIN1 [PMID 21705337, 31162603]; CCL2 [PMID 18303122, 19158351, 21681689, 21913898, 23263486, 26766292 and 2 more]; CCL21 [PMID 31162603, 33491125]; CCL25 [PMID 31162603, 33491125]; CCL26 [PMID 31162603, 33491125]; CCL3 [PMID 21681689, 21913898]; CCL4 [PMID 21681689, 21913898]; CCL5 [PMID 21963154, 31162603]; CD59 [PMID 12361925, 17045307, 31162603]; CDH1 [PMID 18791180, 31162603]; CDH5 [PMID 24211779, 31162603]; CDK5R1 [PMID 14551041, 18242949, 30524369]; CDKN1A [PMID 29486183, 31162603]; CEBPB [PMID 9378980, 31162603]; CLU [PMID 21242307, 31162603]; CP [PMID 14551041, 17242517, 30524369]; CREB1 [PMID 12164941, 21681689]; CTNNB1 [PMID 24211779, 31162603]; CXCL1 [PMID 31162603, 33491125]; CXCL10 [PMID 21681689, 21913898].
VEGFA changes the state of CXCL5 [PMID 31162603, 33491125]; CXCL6 [PMID 31162603, 33491125]; CXCL8 [PMID 8969274, 15337792, 17709599, 18832182, 19706323, 20302854 and 8 more]; CYCS [PMID 20525898, 31162603]; CYP19A1 [PMID 19001523, 20351196, 21681689, 30409902]; DDIT3 [PMID 17709599, 21681689]; DKK4 [PMID 31162603, 33491125]; EDN1 [PMID 14623829, 20021702, 31162603]; EIF4E [PMID 9545260, 31162603]; EIF4EBP1 [PMID 9545260, 31162603]; EP300 [PMID 21681689, 30409902]; ESRRA [PMID 20351196, 21681689]; F8 [PMID 11513607, 14551041, 30524369]; FGF2 [PMID 1374684, 1381348, 1656221, 2466336, 2833705, 7543144 and 126 more]; FGFR1 [PMID 1374684, 1381348, 1656221, 2466336, 2833705, 7543144 and 126 more]; FN1 [PMID 15086456, 31162603]; FOXO1; GABBR1 [PMID 14551041, 15627515, 30524369]; GABBR2 [PMID 14551041, 15627515, 30524369]; GAST [PMID 9277405, 14551041, 30524369]; HIF1A [PMID 21681689, 30409902]; HMGB1 [PMID 17513788, 31162603]; HMOX1 [PMID 21552291, 31162603]; HPGD [PMID 21681689, 25526675]; HPRT1 [PMID 7508562, 22539617, 31162603].
VEGFA changes the state of HSPA1A [PMID 17513788, 31162603]; ICAM1 [PMID 28214884, 31162603]; IKBKG [PMID 30296409, 31162603]; IL12A [PMID 11369638, 21681689]; IL12B [PMID 11369638, 21681689]; IL13 [PMID 15788148, 21681689]; IL18 [PMID 18951874, 31162603]; IL1B [PMID 14551041, 18403674, 18604214, 21051542, 21320518, 23263486 and 4 more]; IL1R1 [PMID 16354686, 31162603]; IL1RN [PMID 23263486, 36850003]; IL2 [PMID 12855698, 14551041, 21320518, 22429591, 30524369]; IL22 [PMID 31162603, 33491125]; IL4 [PMID 15788148, 21681689]; IL5 [PMID 15788148, 21681689]; IL6 [PMID 9378980, 10022265, 15379866, 19457452, 19706323, 20388727 and 11 more]; IL6ST [PMID 31162603, 33491125]; ITGB1BP2 [PMID 14551041, 23184943, 30524369]; ITIH1 [PMID 14551041, 16768462, 30524369]; ITIH2 [PMID 14551041, 16768462, 30524369]; KDR [PMID 7999104, 9398617, 10037737, 15644447, 15962004, 17293873]; KEAP1 [PMID 25742418, 31162603]; LHB [PMID 31162603, 33491125]; MAP2K4; MAP2K6; MAP2K7 [PMID 28939911, 31162603].
VEGFA changes the state of MAP3K5 [PMID 28939911, 31162603]; MAPK1; MAPK3; MARCO [PMID 14551041, 18836211, 30524369]; MDM2 [PMID 21552291, 31162603]; MGP [PMID 14551041, 18369157, 30524369]; MIF [PMID 31162603, 33491125]; MMP2 [PMID 11929863, 12855698, 14551041, 15531749, 17561096, 22314268 and 2 more]; MMP9 [PMID 14551041, 15531749, 19880272, 21681689, 22314268, 30524369 and 1 more]; MTOR [PMID 30296409, 31162603]; MYD88 [PMID 16354686, 31162603]; NFE2L2 [PMID 24866057, 29486183, 31162603]; NFKB1 [PMID 9378980, 9973483, 10022265, 11961005, 31162603]; NFKBIA [PMID 21347231, 31162603]; NOS3 [PMID 19105596, 21282639, 31162603]; NOTCH1 [PMID 25108166, 31162603]; NR2F2 [PMID 19001523, 21681689]; NR5A1 [PMID 19001523, 21681689]; OCLN [PMID 11054866, 14551041, 30524369]; OPTC; PAK1; PARP1 [PMID 12855698, 14505808, 15228596, 15876423, 18977016, 19289254 and 19 more]; PCDH19 [PMID 14551041, 18469813, 30524369]; PDGFRA [PMID 16888808]; PIK3C3 [PMID 20525898, 31162603].
VEGFA changes the state of PIK3R1; PRKCB; PRL [PMID 6197504, 14551041, 30524369]; PRLR [PMID 6197504, 14551041, 30524369]; PRNP [PMID 12855698, 19697239]; PTGDR [PMID 9579725, 21681689, 27636113]; PTGER1 [PMID 20335389, 21681689]; PTGER2 [PMID 21681689, 27636113, 30102254]; PTGER3 [PMID 17242161, 21681689, 30102254]; PTGS2 [PMID 12164941, 21681689]; PTK2 [PMID 7529876, 9182576, 10640419, 11054866, 11181820, 11329530 and 73 more]; PTPN6; PYCARD [PMID 23263486, 29960001]; RAF1; RELA [PMID 9378980, 9973483, 10022265, 11961005, 24759736, 31162603]; RPS6KB1; RYR1 [PMID 14551041, 15381065, 15628869, 30524369]; S100A13 [PMID 14551041, 16766622, 30524369]; S100A2 [PMID 14551041, 17239974, 30524369]; S100A8 [PMID 14551041, 17050004, 30524369]; S100A9 [PMID 14551041, 17050004, 30524369]; SELE [PMID 28214884, 31162603]; SIRT1 [PMID 21681689, 25512378, 30409902, 31162603]; SOD1 [PMID 14551041, 15096637, 15620721, 30524369, 31162603]; SP1 [PMID 19105596, 31162603].
VEGFA changes the state of SPP1 [PMID 31162603, 33491125]; SRC [PMID 7513258, 10397732, 10675331, 11136732, 11257116, 11532961 and 16 more]; SREBF2 [PMID 18032389, 31162603]; STAR [PMID 19001523, 21681689]; SUGT1 [PMID 14551041, 23184943, 30524369]; TGFB1 [PMID 23263486, 27542954]; TJP1 [PMID 11054866, 14551041, 30524369]; TNF [PMID 7539275, 11726202, 15379866, 19926933, 20388727, 21681689 and 7 more]; TNFAIP6 [PMID 14551041, 16768462, 30524369]; TNFRSF1A [PMID 15550384, 31162603, 33491125]; TNFSF13B [PMID 31162603, 33491125]; TNNC1 [PMID 14551041, 18212018, 30524369]; TP53 [PMID 12855698, 15242773, 17136320, 18446786, 21552291, 21681689 and 2 more]; TRAF6 [PMID 16354686, 31162603]; UMOD [PMID 14551041, 30524369, 35263610]; VCAM1 [PMID 28214884, 31162603]; VDAC1 [PMID 20937774, 28343033, 31162603]; VDAC2 [PMID 29229420, 31162603]; WNT5A [PMID 14551041, 24658506, 30524369]; WT1 [PMID 19001523, 21681689]; XBP1 [PMID 23885834, 31162603].
VEGFA controls consumption of diaziquone [PMID 31162603]; diquat [PMID 31162603]; ethanol [PMID 12855698]; paraquat [PMID 31162603].
VEGFA controls expression of ACE; BAX; BCL2; CDH1 [PMID 30654085]; CYP19A1; EGR1; FGF2; HGF; HIF1A [PMID 16499871, 23144690]; HMOX1; ICAM1 [PMID 30654085]; IFNA1 [PMID 17786339]; KDR [PMID 17289903]; MMP2; MMP9; NME1; PTEN; PTGS2; PTK2; SOD2; TIMP2 [PMID 25447407]; TRAF1.
VEGFA controls production of 3',5'-cyclic GMP [PMID 18575783]; 7,9-dihydro-1H-purine-2,6,8(3H)-trione [PMID 23263486]; Ca ++ [PMID 14551041, 30524369]; hydrogen peroxide [PMID 31162603]; prostaglandin E2 [PMID 21681689]; reactive oxygen species [PMID 12855698].
VEGFA has its expression controlled by ABCB1 [PMID 20438634]; ABCB6; ADM2 [PMID 34434487]; AGT; AKT1 [PMID 26530725]; ARNT [PMID 8756616, 8816435, 8917528, 9113979, 14645546, 14744778 and 5 more]; ATF4 [PMID 15788408]; ATP7B [PMID 24368744]; BCL2 [PMID 12576871]; CAT [PMID 21687637]; CCS [PMID 17339407, 22619252]; CGB3 [PMID 18591213]; CGB5 [PMID 18591213]; CGB8 [PMID 18591213]; CHRNA5 [PMID 24793809]; COL18A1 [PMID 17627616]; CREB3L1; CTNNB1 [PMID 20696143]; CXCL12; CXCR4; CYP2D6 [PMID 21566342]; CYP3A4 [PMID 21566342]; CYP4Z1; DDAH2 [PMID 32135237]; EGF [PMID 24758408, 35385781].
VEGFA has its expression controlled by EGLN1 [PMID 21134392]; EIF4E [PMID 30836163]; EPAS1 [PMID 8756616, 8917528, 9113979, 14744778, 17097563, 17804822 and 3 more]; EPO [PMID 22013135, 29069929]; ERBB2 [PMID 32890875]; FGD5-AS1 [PMID 34520751]; FGF2; FLT1 [PMID 23702325]; FOXO3 [PMID 31421153]; GCLC [PMID 30940545]; HIF1A [PMID 8756616, 8816435, 8917528, 11739637, 14645546, 14744778 and 16 more]; HMOX1 [PMID 20083128, 23390531, 37563788]; HRAS; IGF1; IL18; IL1A; IL1B; IL6 [PMID 18638462]; INS; JUN; MALAT1 [PMID 26735578]; MIR184 [PMID 35690295]; MIR191 [PMID 30090327]; MIR491 [PMID 25196641]; MT1L [PMID 15845615].
VEGFA has its expression controlled by MUC1 [PMID 30041514]; NFE2L2 [PMID 22736252]; NFKB1 [PMID 17912235]; NOG [PMID 27188386]; NR1I2; PIK3CA [PMID 20453058]; POSTN [PMID 23728938]; PPARG [PMID 15705899, 16197558, 34499403]; PRKAA1 [PMID 16678800]; PTEN [PMID 19808899]; PTGS2 [PMID 12821125]; RARA [PMID 17170094]; RARB [PMID 17170094]; RARG [PMID 17170094]; RARRES2; RIPK3 [PMID 34474091]; SERPINB5 [PMID 16007219]; SHH [PMID 27481074]; SIRT3 [PMID 27125970]; SOD2; SRSF1 [PMID 35568131]; ST6GAL1 [PMID 29475939]; STAT1 [PMID 19403854]; STAT3 [PMID 8621622, 8668165, 11104795, 11278729, 11960372, 15116091 and 19 more]; SULF1 [PMID 29673857].
VEGFA has its expression controlled by TGFB1; TLR4 [PMID 22087807]; TNF; TNFSF10 [PMID 18226269, 19509267]; TP53 [PMID 15860260, 17982676, 19946333]; USP18 [PMID 33930521]; WT1 [PMID 30090327]; YES1 [PMID 24790010].
VEGFA has its state changed by ABCB1 [PMID 15112361, 17973296, 19729006, 20153296, 23094058, 25728017 and 1 more]; ABCC1 [PMID 12018890, 23052202, 36229210]; ABCC2 [PMID 17630318, 29681089, 29703138, 31026735]; ABCG2 [PMID 21425301, 37660740]; ACE [PMID 14738173, 18832182]; ADCYAP1 [PMID 16888808, 19926922]; ADCYAP1R1 [PMID 16888808, 19926922]; ADIPOQ [PMID 16888808, 17289903, 18252963, 19081562, 19828145, 30851587]; ADRB2 [PMID 17369603, 18832182]; AGL [PMID 12147617, 24700805]; AGT; AGTR1 [PMID 17630318, 26599707, 29703138, 31026735]; AHR [PMID 8738555, 12147617]; AKR1C3 [PMID 17289903, 18252963, 19010312, 19828145, 19910455, 20036328 and 2 more]; AKR1C4 [PMID 16888808, 21570127]; AKR7A2 [PMID 19910455, 21910479]; ALAD [PMID 16341691, 19515364, 20510440, 28903495, 30025905, 30081045]; ALB [PMID 11961005, 16642209, 19910455, 20067761]; ALDH1A1 [PMID 16096774, 16116481, 17170094, 19910455, 27793605]; ALDH1A2 [PMID 10862743, 12547725, 16096774, 16116481, 16166285, 16368932 and 7 more]; ALDH1A3 [PMID 16096774, 16116481, 16207763, 16836633, 17170094, 17473173 and 4 more]; ALDH2 [PMID 28212632, 28903495]; ALOX5 [PMID 10698703, 19910455]; AMPD2 [PMID 20067761, 25496463]; ANXA1 [PMID 18832182, 21777521].
VEGFA has its state changed by AOC3 [PMID 16081681, 19910455]; APP [PMID 12192006, 17630318, 19910455, 24276282, 29703138, 31026735 and 1 more]; AQP7 [PMID 11972053, 29596344]; AQP9 [PMID 11972053, 15336539, 16968895, 19100828, 19341753, 23563754 and 3 more]; AS3MT [PMID 28537708, 29596344]; ATP7A [PMID 19910455, 29058724]; BACH1 [PMID 28903495, 36096218]; BICD1 [PMID 17630318, 29703138, 31026735, 31846791]; BMP15 [PMID 17289903, 18252963, 19828145, 22366471, 30851587]; BMP2 [PMID 16888808, 17289903, 18252963, 19828145, 20639315, 23313114 and 1 more]; CA1 [PMID 16606632, 23720494]; CAT [PMID 7491977, 9825118, 10899936, 11297530, 11641398, 17630318 and 13 more]; CD44 [PMID 20067761]; CDH13 [PMID 17630318, 29703138, 30476760, 31026735]; CGA [PMID 16888808, 17289903, 18252963, 19501113, 19828145, 20378682 and 3 more]; CGB3 [PMID 8263139, 16085667, 16888808, 17289903, 18191855, 18252963 and 17 more]; CGB5 [PMID 8263139, 16085667, 16888808, 17289903, 18191855, 18252963 and 17 more]; CGB8 [PMID 8263139, 16085667, 16888808, 17289903, 18191855, 18252963 and 17 more]; COMT [PMID 15288375, 17289903, 18252963, 19828145, 30851587]; CRH [PMID 16888808, 17170093]; CSF2 [PMID 19910455, 37871686]; CSF3 [PMID 22940758, 36229210]; CTSL [PMID 23968587, 29596344]; CX3CL1 [PMID 16888808, 18292196]; CXCL12.
VEGFA has its state changed by CYP11A1 [PMID 11502818, 15819722, 16888808]; CYP17A1 [PMID 16702327, 17289903]; CYP19A1 [PMID 9435150, 16024248, 16030167, 16054388, 16569475, 17289903 and 7 more]; CYP1A1 [PMID 17289903, 17630318, 18252963, 19828145, 19910455, 25061110 and 6 more]; CYP1A2 [PMID 12814970, 17630318, 18252963, 19910455, 25061110, 29681089 and 2 more]; CYP1B1 [PMID 15479032, 18252963, 19666078, 20153296]; CYP26A1 [PMID 16096774, 16116481, 17170094, 18059332, 19910455]; CYP26B1 [PMID 16096774, 16116481, 17170094, 19910455, 29379198]; CYP27A1 [PMID 8443234, 8496670, 9215552, 9660774, 11408283, 11714861 and 9 more]; CYP2A6 [PMID 17630920, 22198237, 23618901]; CYP2B6 [PMID 17630318, 29681089, 29703138, 31026735]; CYP2C19 [PMID 9714305, 17289903, 17630318, 18252963, 19828145, 29681089 and 3 more]; CYP2C9 [PMID 19910455, 25061110]; CYP2D6 [PMID 17630318, 19910455, 21402134, 23559866, 25061110, 29124153 and 3 more]; CYP2E1 [PMID 15051535, 19910455, 23559866, 25061110, 29124153]; CYP3A4 [PMID 19910455, 21402134, 23559866, 25061110, 29124153]; CYP3A5 [PMID 21402134, 23559866, 29124153]; CYP4A11 [PMID 19910455, 25061110]; DCXR [PMID 19910455, 28595002]; DEK [PMID 12147617, 28558019]; DUSP1 [PMID 18832182, 21911040]; EGF [PMID 1502195, 16606632, 17805209, 18832182]; ESR1 [PMID 12147617, 16061840, 17289903, 18252963, 19828145, 21425301 and 3 more]; ESRRA [PMID 17289903, 18252963, 19828145, 20351196, 30851587]; F2 [PMID 16888808, 22207716].
VEGFA has its state changed by F2R [PMID 16888808, 22207716]; F2RL3 [PMID 16888808, 22207716]; FAM66C [PMID 12147617, 34418280]; FGF20 [PMID 12360478, 18832182]; FGF21 [PMID 12147617, 15902306]; FGF8 [PMID 17289903, 18252963, 19828145, 30851587]; FGF9 [PMID 16888808, 17289903, 18252963, 19828145, 22798350, 22872763 and 1 more]; FLOT1 [PMID 19073995, 22300531, 22669515]; FLOT2 [PMID 19073995, 22300531, 22669515]; FSHB [PMID 8263139, 16888808, 17028438, 17099214, 17289903, 17656051 and 28 more]; G3BP1 [PMID 12147617, 35945655]; GCLC [PMID 21425301]; GCLM [PMID 25728017, 28903495]; GDF9 [PMID 17289903, 18252963, 19828145, 22366471, 30851587]; GEMIN4 [PMID 17630318, 29703138, 31026735]; GNRH1 [PMID 16888808, 19261682]; GPX1 [PMID 8824885, 19910455]; GRB14 [PMID 17630318, 27281273, 29703138, 31026735]; GSTA1 [PMID 16888808, 23650189]; GSTA3 [PMID 16888808, 18426392, 23650189]; GSTM2 [PMID 10905636, 18832182]; GSTM3 [PMID 10905636, 18832182]; GSTO1 [PMID 16930657, 29596344]; GSTP1 [PMID 17630318, 22228263, 24117884, 29703138, 30477822, 31026735]; GSTT1 [PMID 25728017, 28903495].
VEGFA has its state changed by HAS2 [PMID 11318944, 20067761]; HCAR2 [PMID 16096774, 16116481, 16386710, 17170094, 19910455]; HCAR3 [PMID 16096774, 16116481, 16386710, 17170094, 19910455]; HECTD4 [PMID 28212632, 28903495]; HIF1A [PMID 18832182, 19263519, 20042640]; HMOX1 [PMID 16096774, 16116481, 17170094, 18832182, 19428335, 19910455 and 2 more]; HNF1B [PMID 12147617, 32623698]; HPGD [PMID 18832182, 19584167]; HPSE [PMID 17121850, 20067761]; HSD17B1 [PMID 16054388, 17289903, 18252963, 18855374, 19828145, 30851587]; HSD17B12 [PMID 16166196, 17280614, 17289903, 17641292, 18252963, 19828145 and 1 more]; HSD17B2 [PMID 16054388, 17289903, 18252963, 19828145, 30851587]; HSD17B4 [PMID 16054388, 17289903, 18252963, 19828145, 30851587]; HSD17B7 [PMID 16054388, 17289903, 18252963, 19828145, 30851587]; HSD3B1 [PMID 16054388, 16888808]; HSPA1B [PMID 16513158, 16606632]; HTN3 [PMID 18975018, 19910455]; IAPP [PMID 19910455, 23793354]; IFNA1 [PMID 16005709, 16606632]; IFNA13 [PMID 16005709, 16606632]; IFNG [PMID 16606632, 19306086, 19910455, 24518246]; IGF1 [PMID 12147617, 16499871, 16888808, 17289903, 17656051, 18252963 and 13 more]; IGF2 [PMID 17289903, 18252963, 19828145, 24055520, 30851587]; IL10 [PMID 7582491, 12548226, 18832182]; IL13 [PMID 19910455, 24518246].
VEGFA has its state changed by IL1A [PMID 1502195, 8218930, 9278552, 15167967, 16606632, 18832182 and 1 more]; IL1B [PMID 1502195, 1515551, 7582491, 9266823, 10802230, 11229466 and 31 more]; IL1F10 [PMID 17630318, 29703138, 31026735, 31846791]; IL1RN [PMID 17630318, 29703138, 31026735, 31846791]; IL6 [PMID 16513158, 16606632, 17630318, 20471814, 21333594, 25133672 and 3 more]; INS [PMID 3511099, 7956951, 8725009, 8895337, 9589670, 11162573 and 22 more]; KCND2 [PMID 12147617, 34418280]; KCNQ1 [PMID 17630318, 27281273, 29703138, 31026735]; LEP [PMID 10965932, 16606632, 16888808, 19849856]; LEPR [PMID 16888808, 19849856]; LHB [PMID 8263139, 16740971, 16888808, 17154301, 17289903, 18252963 and 13 more]; LPL [PMID 12147617, 20628023]; MCOLN1 [PMID 16606632, 20864526]; MIR149 [PMID 17630318, 29703138, 31026735, 34331613]; MIR182 [PMID 16606632, 22045813]; MIR183 [PMID 16606632, 22045813]; MIR23B [PMID 12147617, 34418280]; MIR96 [PMID 16606632, 22045813]; MPO [PMID 1666626, 15705899, 20939553, 23559866, 29124153]; MT1A [PMID 21425301, 22995156]; MT2A [PMID 20303360, 21328412, 21425301, 22005883, 28903495]; MYL2 [PMID 28212632, 28903495]; NAMPT [PMID 16888808, 17289903, 18252963, 19828145, 23315983, 30851587]; NAT2 [PMID 12147617, 17630318, 29681089, 29703138, 31026735]; NBDY [PMID 16606632, 23720494].
VEGFA has its state changed by NGB [PMID 16606632, 19154338]; NLRC5; NOG [PMID 16888808, 20639315]; NOS2 [PMID 18832182, 21147091]; NOTCH1 [PMID 23430952]; NQO1 [PMID 9343371, 15044633, 19910455]; NR0B2 [PMID 12147617, 22062806]; NR1I2 [PMID 12147617, 24204015, 26616219]; NR3C1 [PMID 16029572]; NR5A1 [PMID 16888808, 20045459]; NUPR1 [PMID 12147617, 16822955]; OPTN [PMID 25096716]; PAEP [PMID 15852231, 16888808]; PAPPA [PMID 16888808, 20130263]; PDGFA [PMID 18832182, 19201774]; PDGFB; PKM [PMID 12147617, 22574221]; PLD1 [PMID 17640750, 18832182]; PLD2 [PMID 17640750, 18832182]; PNP [PMID 12928150, 19248796, 29596344]; POMC [PMID 16888808, 19489000, 21332028]; PON2 [PMID 12147617, 16185677]; POR [PMID 19910455, 20561902, 21215309, 25061110, 27558805, 29058724]; POSTN [PMID 23728938]; PPARA [PMID 12147617, 20404010].
VEGFA has its state changed by PPARG [PMID 12147617, 16096774, 16116481, 17170094, 19910455, 32623698]; PPCDC [PMID 16606632, 23720494]; PRDX1 [PMID 19910455]; PRKAA1 [PMID 16678800]; PRKAA2 [PMID 17630318, 29703138, 29753072, 31026735]; PRKCD [PMID 19910455, 25523949]; PRL [PMID 2943108, 12650681, 16888808, 17289903, 18252963, 19828145 and 1 more]; PRNP [PMID 17112476, 19910455]; PSEN1 [PMID 16606632, 17630318, 21239495, 29703138, 31026735, 33971107]; PTGDS [PMID 16096774, 16116481, 16386710, 17170094, 19910455]; PTGES [PMID 17369862, 18832182, 19428335, 20042640]; PTGES2 [PMID 18832182]; PTGS1 [PMID 10231640, 10718109, 14508638, 16096774, 16116481, 16386710 and 6 more]; PTGS2 [PMID 7575673, 8621535, 8662662, 9266823, 9705326, 10231640 and 55 more]; PTPRD [PMID 17630318, 27281273, 29703138, 31026735]; RAD50 [PMID 16888808, 20067761, 21520325]; RBP4 [PMID 12147617, 31228551]; RDH10 [PMID 16096774, 16116481, 16982809, 17170094, 19910455]; RETN [PMID 12147617, 14671216]; RNASEL [PMID 12147617, 24651439]; SDR16C5 [PMID 16096774, 16116481, 17170094, 19910455, 27793605]; SGK2 [PMID 12147617, 24204015]; SIRT1 [PMID 18832182, 20844277, 23257246, 26174951]; SIRT6 [PMID 19910455, 36356655]; SLC11A2 [PMID 12388109, 16606632, 19306086, 21425301, 22562489, 25483413 and 2 more].
VEGFA has its state changed by SLC13A2 [PMID 12826022, 22154009]; SLC13A5 [PMID 22154009, 30054523]; SLC22A1 [PMID 17973296, 19729006, 20153296, 23094058, 24947867]; SLC22A6 [PMID 12388633, 12912967, 18252963, 21244849]; SLC22A9 [PMID 12388633, 12912967]; SLC29A1 [PMID 9396714, 11179696, 20067761, 20185188, 21283641, 28041785 and 1 more]; SLC29A2 [PMID 9396714, 20067761]; SLC2A1 [PMID 12147617, 17064664, 21265952, 23615963, 36229210]; SLC30A1 [PMID 16606632, 18615482]; SLC30A2 [PMID 16606632, 17065149, 17126599, 17349999, 19494234, 19496757]; SLC30A3 [PMID 16606632, 17349999]; SLC30A5 [PMID 16606632, 17234632]; SLC30A8 [PMID 16606632, 16984975]; SLC31A1 [PMID 20935474, 25594011]; SLC39A1 [PMID 11301334, 12888280, 14525987, 15322118, 16606632, 17126599 and 1 more]; SLC39A14 [PMID 21425301, 28904291]; SLC39A4 [PMID 12801924, 14709598, 15322118, 16606632, 17126599, 17202136]; SLC39A6 [PMID 12839489, 16606632, 17126599, 18272141]; SLC39A8 [PMID 16606632, 18390834, 21425301, 22345571, 26102734, 34822840]; SLC45A4 [PMID 19910455, 29058724]; SLC47A1 [PMID 21425301, 27871888]; SLC47A2 [PMID 21425301, 27871888]; SLC4A7 [PMID 17687451, 28903495]; SLC5A1 [PMID 12147617, 23927891]; SLC8A1 [PMID 10329968, 30724446].
VEGFA has its state changed by SLCO1A2 [PMID 17973296, 19729006, 20153296, 23094058, 24947867]; SLCO1B1 [PMID 16479312, 17630318, 17973296, 19729006, 20153296, 23094058 and 5 more]; SLCO1B3 [PMID 17630318, 17973296, 19729006, 20153296, 23094058, 24947867 and 3 more]; SLCO2A1 [PMID 17973296, 19729006, 20153296, 23094058, 24947867]; SLCO2B1 [PMID 17973296, 19729006, 20153296, 23094058, 24947867]; SLCO5A1 [PMID 17973296, 19729006, 20153296, 23094058, 24947867]; SMAD2 [PMID 16888808, 20067761]; SMAD3 [PMID 16888808, 20067761, 23618901]; SNCA [PMID 19910455]; SOD1 [PMID 8824885, 19910455]; SOD2 [PMID 10464329, 11297530, 12538496, 14514642, 16162655, 16910777 and 11 more]; STAR [PMID 12368294, 15863358, 27856279]; STAT3 [PMID 27856279]; STIM1 [PMID 16336962, 17293873, 19230644, 23216836, 24953315, 28903495]; SULT1E1 [PMID 17289903, 18252963, 19828145, 30851587]; TAB2 [PMID 17630318, 29703138, 31026735]; TF [PMID 1375080, 2308257, 8782865, 32437896]; TGFB1 [PMID 10971326, 16888808, 17289903, 18252963, 18511507, 18635743 and 2 more]; TGFBR1; TLR4 [PMID 20067761, 31226360]; TNF [PMID 1515551, 1993070, 7532385, 7534305, 7956951, 9374527 and 32 more]; TRPC1 [PMID 24953315, 28903495]; TRPM7 [PMID 16606632, 21425301, 30770447, 32080757]; TRPV1 [PMID 17630318, 26599707, 29703138, 31026735]; TRPV5 [PMID 16606632, 21425301, 23968883].
VEGFA has its state changed by TRPV6 [PMID 16606632, 21146870, 21425301, 23968883]; TTPA [PMID 10896705, 15300460, 19566498, 20015448]; UBE2E2 [PMID 17630318, 27281273, 29703138, 31026735]; VDR [PMID 19515364, 20692022, 23433214, 28903495]; VIP [PMID 16563610, 16888808, 19926922]; VPS26A [PMID 17630318, 27281273, 29703138, 31026735]; WBP4; XPC [PMID 17630318, 26655675, 29703138, 31026735]; YES1 [PMID 24790010]; YWHAZ [PMID 12147617, 35945655].
VEGFA is affected by (+)-catechin [PMID 26187476]; (+)-trans-(S)-allethrin [PMID 32097678]; (-)-anisomycin [PMID 20116850]; (-)-demecolcine [PMID 23649840]; (-)-epigallocatechin 3-gallate [PMID 17992120, 20346928, 22079256, 26187476, 26800359, 31054310 and 2 more]; (-)-noscapine [PMID 16596621]; (R,R,R)-alpha-tocopherol [PMID 26365763]; (S)-ropivacaine [PMID 36193553]; 1'-acetoxychavicol acetate [PMID 15905586]; 1,1,1-Trichloro-2-(o-chlorophenyl)-2-(p-chlorophenyl)ethane [PMID 22609851, 33728745, 35122929]; 1,10-phenanthroline [PMID 19502547]; 1,3-benzothiazole-2-thiol [PMID 25617811]; 1,4-phenylenediamine [PMID 9390328, 25617811]; 1-benzylpiperazine [PMID 28874085]; 1-chloro-2,4-dinitrobenzene [PMID 25617811]; 12-HETE [PMID 16638750]; 17beta-estradiol [PMID 9214597, 15591033, 16299233, 16584521, 16807025, 17289903 and 18 more]; 18alpha-glycyrrhetinic acid [PMID 24613819]; 1H-imidazole [PMID 23696008]; 2,2'-bipyridine [PMID 15075239, 18674879]; 2,3,7,8-tetrachlorodibenzodioxine [PMID 11836019, 11914781, 12167310, 12355564, 12377990, 12734642 and 16 more]; 2,3-Bis(3-hydroxybenzyl)butane-1,4-diol [PMID 17289903]; 2,4,5-trichlorophenol [PMID 11023648]; 2,4-D [PMID 15878651]; 2,4-dichlorophenol [PMID 11023648].
VEGFA is affected by 2-(2-amino-3-methoxyphenyl)chromen-4-one [PMID 15169887, 15631803, 15930297, 18252963, 18596194, 19808899 and 3 more]; 2-Hydroxy-6-(8,11,14-pentadecatrienyl)benzoic acid [PMID 18349320]; 2-hydroxyethyl methacrylate [PMID 19176594]; 2-methoxy-17beta-estradiol [PMID 26011145, 31850806, 32461003]; 2-tert-butylhydroquinone [PMID 26878773, 35724838]; 2-trans,6-trans,10-trans-geranylgeranyl diphosphate [PMID 18356691]; 27-Hydroxycholesterol [PMID 27856279]; 3,3',4,4',5-pentachlorobiphenyl [PMID 28351761]; 3,4-dihydroxybenzaldehyde [PMID 29665407, 29732668]; 3-methyl-3H-imidazo[4,5-f]quinolin-2-amine [PMID 34563632, 35985368]; 4,4'-sulfonyldiphenol [PMID 27685785, 30352284, 34174261]; 4-hexylbenzene-1,3-diol [PMID 12797471]; 4-hydroxy-17beta-estradiol [PMID 15050414]; 4-hydroxyphenyl retinamide [PMID 16230421]; 4-methylumbelliferyl acetate [PMID 24103856]; 4-tert-octylphenol [PMID 18252963]; 5-aza-2'-deoxycytidine [PMID 17630775, 18320071, 21167264]; 5-chloro-7-iodoquinolin-8-ol [PMID 16973622, 19502547]; 5-fluorouracil [PMID 17039268, 17786339, 17982676, 25936796, 26272751, 29117755 and 5 more]; 6-anilino-5,8-quinolinedione [PMID 17828804]; 7,12-dimethyltetraphene [PMID 19502547, 21294050, 22729742]; 7,8-diacetoxy-4-methylcoumarin [PMID 24103856]; 7-ketocholesterol [PMID 24895526]; 8-Br-cAMP [PMID 10788502, 12821125, 20147733]; 8-bromo-3',5'-cyclic GMP [PMID 17828804].